SHP1
Organism: Homo sapiens

Receptors in cell-cell communication lists:
1. CD300LF (CMRF35-like molecule 1): listed by LRdb; PMID 15549731
2. CLEC12A (C-type lectin domain family 12 member A): listed by LRdb; PMID 28606940
3. FCRL4 (Fc receptor-like protein 4): listed by LRdb; PMID 21908428